Reaction: H2O + N-Acetyl-L-asparagine <-> NH3 + N-Acetyl-L-aspartate (SABIO-RK)

Saccharomyces cerevisiae: asparaginase (EC 3.5.1.1).
  N-Acetyl-L-asparagine + H2O => N-Acetyl-L-aspartate + NH3; pH 7, 25 °C; Vmax 0.002783 mol s^-1 g^-1, Km(N-Acetyl-L-asparagine) 0.00025 to 0.0003 M
  N-Acetyl-L-asparagine + H2O => NH3 + N-Acetyl-L-aspartate; pH 5.2, 29 °C; concentration(N-Acetyl-L-asparagine) 0.00015 to 0.0018 M, Vmax 0.0006333 mol s^-1 g^-1, Km(N-Acetyl-L-asparagine) 9e-05 to 0.0001 M
  H2O + N-Acetyl-L-asparagine => NH3 + N-Acetyl-L-aspartate; pH 5.5, 29 °C; Km(N-Acetyl-L-asparagine) 9e-05 to 0.0001 M, Vmax 0.001 mol s^-1 g^-1, concentration(N-Acetyl-L-asparagine) 0.00015 to 0.0018 M
  H2O + N-Acetyl-L-asparagine => N-Acetyl-L-aspartate + NH3; pH 6, 29 °C; Vmax 0.001733 mol s^-1 g^-1, concentration(N-Acetyl-L-asparagine) 0.00015 to 0.0018 M, Km(N-Acetyl-L-asparagine) 0.0001 to 0.00011 M
  N-Acetyl-L-asparagine + H2O => NH3 + N-Acetyl-L-aspartate; pH 6.5, 29 °C; concentration(N-Acetyl-L-asparagine) 0.00015 to 0.0018 M, Km(N-Acetyl-L-asparagine) 0.00013 to 0.00015 M, Vmax 0.002167 mol s^-1 g^-1
  H2O + N-Acetyl-L-asparagine => NH3 + N-Acetyl-L-aspartate; pH 7, 29 °C; Km(N-Acetyl-L-asparagine) 0.00018 to 0.0002 M, concentration(N-Acetyl-L-asparagine) 0.00015 to 0.0018 M, Vmax 0.00245 mol s^-1 g^-1
  H2O + N-Acetyl-L-asparagine => NH3 + N-Acetyl-L-aspartate; pH 7.8, 29 °C; Vmax 0.002483 mol s^-1 g^-1, Km(N-Acetyl-L-asparagine) 0.00024 M, concentration(N-Acetyl-L-asparagine) 0.00015 to 0.0018 M
  N-Acetyl-L-asparagine + H2O => N-Acetyl-L-aspartate + NH3; pH 8, 29 °C; Vmax 0.00255 mol s^-1 g^-1, concentration(N-Acetyl-L-asparagine) 0.00015 to 0.0018 M, Km(N-Acetyl-L-asparagine) 0.00028 M
  H2O + N-Acetyl-L-asparagine => NH3 + N-Acetyl-L-aspartate; pH 8.3, 29 °C; concentration(N-Acetyl-L-asparagine) 0.00015 to 0.0018 M, Vmax 0.002583 mol s^-1 g^-1, Km(N-Acetyl-L-asparagine) 0.00032 M
  N-Acetyl-L-asparagine + H2O => N-Acetyl-L-aspartate + NH3; rate law Michaelis-Menten; pH 7, 25 °C; Km(N-Acetyl-L-asparagine) 0.00025 to 0.0003 M, Vmax 0.002783 mol s^-1 g^-1